MNXR107841: acetylsalicylate O-acetylhydrolase

Reaction: H(+) (MNXM1) + acetate (MNXM26) + salicylate (MNXM730078) = acetylsalicylate (MNXM3526) + H2O (WATER)
Mass and charge balanced.
Compounds:
- H(+) (MNXM1; mnx:PROTON), H, charge 1, SMILES [H+]
- acetate (MNXM26; chebi:30089), C2H3O2, charge -1, SMILES CC(=O)[O-]
- salicylate (MNXM730078; chebi:30762), C7H5O3, charge -1, SMILES O=C([O-])C1=C(O)C=CC=C1
- acetylsalicylate (MNXM3526; chebi:13719), C9H7O4, charge -1, SMILES CC(=O)OC1=CC=CC=C1C(=O)[O-]
- H2O (WATER; mnx:WATER), H2O, charge 0, SMILES [H]O[H]
EC numbers: 3.1.1.55 (acetylsalicylate deacetylase)

The same reaction in each source database:
- KEGG R02942 (acetylsalicylate O-acetylhydrolase): Aspirin + H2O <=> Salicylate + Acetate
- MetaCyc ACETYLSALICYLATE-DEACETYLASE-RXN: H2O + aspirin => H+ + acetate + salicylate
- Rhea 11752: acetylsalicylate + H2O = salicylate + acetate + H(+)
- ModelSEED rxn02108 (Acetylsalicylate O-acetylhydrolase; R02942; acetylsalicylate O-acetylhydrolase; acetylsalicylate deacetylase; acetylsalicylic acid esterase; aspirin esterase; aspirin hydrolase): H2O + Aspirin = Acetate + H+ + SALC
